pentalenene synthase
KEGG ortholog K12250
Symbol: ptlA
EC: 4.2.3.7

Reactions catalysed:
* trans,trans-Farnesyl diphosphate <=> Pentalenene + Diphosphate (R02305)

Pathways:
* Sesquiterpenoid and triterpenoid biosynthesis (map00909)
* Biosynthesis of various antibiotics (map00998)
* Metabolic pathways (map01100)
* Biosynthesis of secondary metabolites (map01110)

Modules:
* Pentalenolactone biosynthesis, farnesyl-PP => pentalenolactone (M00819)

Functional classification:
* Enzymes > 4. Lyases > 4.2  Carbon-oxygen lyases > 4.2.3  Acting on phosphates > 4.2.3.7  pentalenene synthase

Cross-references:
* GO: 0050467

References:
* Cane DE et al. Pentalenene synthase. Purification, molecular cloning, sequencing, and high-level expression in Escherichia coli of a terpenoid cyclase from Streptomyces UC5319. Biochemistry 33:5846-57 (1994) PMID:8180213
* Tetzlaff CN et al. A gene cluster for biosynthesis of the sesquiterpenoid antibiotic pentalenolactone in Streptomyces avermitilis. Biochemistry 45:6179-86 (2006) doi:10.1021/bi060419n
